Koduru2022 - Lactobacillus casei BL23 (BioModels MODEL2210190002): Benzoate degradation
Organism: Lacticaseibacillus casei BL23
3 reactions and 2 genes.

reaction | equation | compartment | EC | gene rule | PMID
4-carboxymuconolactone decarboxylase | 2-Carboxy-2,5-dihydro-5-oxofuran-2-acetate => 5-Oxo-4,5-dihydrofuran-2-acetate + CO2 + H+ | cytoplasm | 4.1.1.44 | COBRAProtein35 | -
3-carboxy-cis,cis-muconate cycloisomerase | 3-Carboxy-cis,cis-muconate + H+ <=> 4-Carboxymuconolactone | cytoplasm | 5.5.1.2 | COBRAProtein74 | -
4-carboxymuconolactone decarboxylase | 4-Carboxymuconolactone + H+ => 5-Oxo-4,5-dihydrofuran-2-acetate + CO2 | cytoplasm | 4.1.1.44 | COBRAProtein35 | -